Sox7 (MGI:MGI:98369)
Organism: Mus musculus
Type: Gene Ontology causal activity model

Annotated activities:
- Sox7 has DNA-binding transcription factor activity [PMID 19515696]
- Sox7 has DNA-binding transcription factor activity, RNA polymerase II-specific [PMID 15220343]
- Sox7 acts causally upstream of or within regulation of transcription by RNA polymerase II [PMID 15082719]
- Sox7 acts causally upstream of or within positive regulation of DNA-templated transcription [PMID 15220343]
- Sox7 has sequence-specific DNA binding [PMID 10320775]
- Sox7 has transcription cis-regulatory region binding [PMID 19515696]
Other statements:
- Sox7 (located in cytoplasm) [PMID 10320775]
- Sox7 (located in nucleus) [PMID 21146513]